LIF signaling pathway involving IL6ST-LIFR (human)
Organism: Homo sapiens
Type: Gene Ontology causal activity model

Steps, upstream to downstream:
1. cytokine activity, enabled by LIF [direct assay: PMID 11294841]
   input: LIFR [PMID 36930708]
   occurs in: extracellular region [PMID 11294841]
   part of: leukemia inhibitory factor signaling pathway [PMID 11294841]
   directly positively regulates (+) step 2 (LIFR leukemia inhibitory factor receptor activity) [direct assay: PMID 11294841]
2. leukemia inhibitory factor receptor activity, enabled by LIFR [direct assay: PMID 36930708]
   input: JAK1 [PMID 8272873]; JAK2 [PMID 8272873]
   occurs in: plasma membrane [PMID 1915266]
   part of: leukemia inhibitory factor signaling pathway [PMID 11294841]
   directly positively regulates (+) step 3 (IL6ST coreceptor activity) [direct assay: PMID 36930708]; step 5 (JAK1 protein tyrosine kinase activity) [direct assay: PMID 8272873]; step 4 (JAK2 protein tyrosine kinase activity) [direct assay: PMID 8272873]
3. coreceptor activity, enabled by IL6ST [direct assay: PMID 36930708]
   input: JAK1 [PMID 8272873]; JAK2 [PMID 8272873]
   occurs in: plasma membrane [PMID 19915009]
   part of: leukemia inhibitory factor signaling pathway [PMID 11294841]
   directly positively regulates (+) step 5 (JAK1 protein tyrosine kinase activity) [direct assay: PMID 8272873]; step 4 (JAK2 protein tyrosine kinase activity) [direct assay: PMID 8272873]
4. protein tyrosine kinase activity, enabled by JAK2 [direct assay: PMID 9618263]
   input: STAT3 [PMID 9618263]
   occurs in: cytoplasmic side of plasma membrane [PMID 8272873]
   part of: cell surface receptor signaling pathway via JAK-STAT (part of leukemia inhibitory factor signaling pathway) [PMID 11294841]
   directly positively regulates (+) step 6 (STAT3 DNA-binding transcription factor activity, RNA polymerase II-specific) [direct assay: PMID 9618263]
5. protein tyrosine kinase activity, enabled by JAK1 [direct assay: PMID 1848670]
   input: STAT3 [PMID 32750333]
   occurs in: cytoplasmic side of plasma membrane [PMID 1848670]
   part of: cell surface receptor signaling pathway via JAK-STAT (part of leukemia inhibitory factor signaling pathway) [PMID 11294841]
   directly positively regulates (+) step 6 (STAT3 DNA-binding transcription factor activity, RNA polymerase II-specific) [direct assay: PMID 1848670]
6. DNA-binding transcription factor activity, RNA polymerase II-specific, enabled by STAT3 [direct assay: PMID 32929201]
   occurs in: nucleus [PMID 16285960]
   part of: leukemia inhibitory factor signaling pathway [PMID 11294841]

Gene products: IL6ST, JAK1, JAK2, LIF, LIFR, STAT3